Dusp2: innate immunity interactions
Curated in InnateDB. Organism: Mus musculus.

- Tal1 interacts with Dusp2 (physical association; Dusp2 dna). chromatin immunoprecipitation assay, hematopoietic progenitor cell, hematopoietic cell line, PMID 19346495